Pathway: tetrahydrofolate interconversion
Organism: Methanothrix thermoacetophila (strain DSM 6194 / JCM 14653 / NBRC 101360 / PT) (Methanosaeta thermophila)

Class: One-carbon metabolism

Member: Bifunctional protein FolD, gene folD (Mthe_1242), UniProt A0B8J7, EC 1.5.1.5, 3.5.4.9
  (6R)-5,10-methylene-5,6,7,8-tetrahydrofolate + NADP(+) = (6R)-5,10-methenyltetrahydrofolate + NADPH [RHEA:22812]
  (6R)-5,10-methenyltetrahydrofolate + H2O = (6R)-10-formyltetrahydrofolate + H(+) [RHEA:23700]
  Function: Catalyzes the oxidation of 5,10-methylenetetrahydrofolate to 5,10-methenyltetrahydrofolate and then the hydrolysis of 5,10-methenyltetrahydrofolate to 10-formyltetrahydrofolate.
  Evidence for the pathway: by sequence model
Member: Serine hydroxymethyltransferase, gene glyA (Mthe_1241), UniProt A0B8J6, EC 2.1.2.1
  (6R)-5,10-methylene-5,6,7,8-tetrahydrofolate + glycine + H2O = (6S)-5,6,7,8-tetrahydrofolate + L-serine [RHEA:15481]
  Cofactors: pyridoxal 5'-phosphate
  Location: Cytoplasm
  Evidence for the pathway: by sequence model
